Ortholog: glutamate receptor, ionotropic, invertebrate
KEGG ortholog K05313
Symbol: GRIN

## Functional classification
* KEGG Orthology (KO) > Brite Hierarchies > Protein families: signaling and cellular processes > Ion channels
* Ion channels > Ligand-gated channels > Glutamate (ionotropic)

## Genes in model organisms
* Drosophila melanogaster (fruit fly): 3R:<7406869..>7409384 Ir84a, 3L:complement(<5378786..>5382821) Ir64a, CG11155, 3L:complement(17815570..>17817921) Ir75a, Ir25a, GluRIID, GluRIIE, X:complement(<9232726..>9236585) Ir8a, KaiR1D, GluRIIC, 3R:complement(20851709..>20859945) Ir93a, 3L:complement(<17818073..>17820193) Ir75b, Grik, GluRIIA, GluRIIB, Ir76b, clumsy, Ekar
* Caenorhabditis elegans (nematode): glr-2, glr-4, glr-1, glr-7, glr-6, glr-3, glr-5

## Cross-references
* GO: 0004970
* TC: 1.A.10.1.14 1.A.10.1.15 1.A.10.1.16 1.A.10.1.17

## References
* Abuin L et al. Functional architecture of olfactory ionotropic glutamate receptors. Neuron 69:44-60 (2011) doi:10.1016/j.neuron.2010.11.042
